Relations of Homo sapiens HOXC13 in Comparative Toxicogenomics Database, through Pathway Commons
This database curates links between chemicals and genes. Its gene-to-gene pairs are inferred by rule, often only because both genes are linked to the same chemical, so the cited papers may not show a direct effect.

HOXC13 has its expression controlled by HOXC13-AS [PMID 33656867].
HOXC13 is affected by 2-palmitoylglycerol [PMID 37199045]; CGP 52608 [PMID 28238834]; afimoxifene [PMID 21233418]; aflatoxin B1 [PMID 27153756]; aristolochic acid A [PMID 33212167]; arsenite(3-) [PMID 23974009]; atrazine [PMID 22378314]; benzo[a]pyrene [PMID 27901495]; cisplatin [PMID 19561079, 27392435]; coumestrol [PMID 19167446]; endosulfan [PMID 26615145]; estrogen [PMID 21233418]; nickel sulfate [PMID 22714537]; paracetamol [PMID 26690555]; sodium arsenite [PMID 19590694, 29319823]; temozolomide [PMID 31758290]; thapsigargin [PMID 29453283]; tunicamycin [PMID 29453283]; valproic acid [PMID 17292431, 23179753, 25979313].
HOXC13 is in a complex with RORA.